microRNA: rno-miR-29a-3p
Species: Rattus norvegicus
Database: miRTarBase
Content: experimentally tested microRNA to target interactions; genes are those of the organism named

Repressed targets with strong evidence (16):
- Bak1 (BCL2-antagonist/killer 1): Flow, In situ hybridization, Luciferase reporter assay, Microarray, Northern blot, qRT-PCR, Western blot (site CACCCCAACAUCGCAUGGUGCUA, CACCCCAACAUCGCA); PMID 24528955
- Bcl2l2 (Bcl2-like 2): Flow, In situ hybridization, Luciferase reporter assay, Microarray, Northern blot, qRT-PCR, Western blot (site UGCUGCACUUUCCAAGGUGCUAA, UGCUGCACUUUCCAAA); PMID 24528955
- Bmf (Bcl2 modifying factor): Flow, In situ hybridization, Luciferase reporter assay, Microarray, Northern blot, qRT-PCR, Western blot (site UGUAAGGAAAGACAUUGGUGCUA, UGUAAGGAAAGACAU); Flow, In situ hybridization, Luciferase reporter assay, Microarray, Northern blot, qRT-PCR, Western blot (site GUAAGGAAAGACAUUGGUGCUAU); PMID 24528955, 28003969
- Cav2 (caveolin 2): Immunoprecipitaion, Luciferase reporter assay, Microarray, Northern blot, Western blot; PMID 17652184
- Ccnd2 (cyclin D2): Immunofluorescence, Luciferase reporter assay, Microarray, qRT-PCR, Western blot (site GAAGAAGAAGAUUUU---UGGUGCUG, GAAGAAGAAGAUUUU---CAACAAGG); PMID 23587482
- Gas5 (growth arrest specific 5): Luciferase reporter assay, Western blotting, qRT-PCR; PMID 33195407
- Insig1 (insulin induced gene 1): Immunoprecipitaion, Luciferase reporter assay, Microarray, Northern blot, Western blot; PMID 17652184
- Irs1 (insulin receptor substrate 1): Luciferase reporter assay, QRTPCR, Western blot (site UUAUCAUCUUAAGAUGGUGGUGCUG, AAGAUGGUGGUGCUGCCCCGGUGCUA); PMID 24844433
- Mcl1 (MCL1 apoptosis regulator, BCL2 family member): Flow, In situ hybridization, Luciferase reporter assay, Microarray, Northern blot, qRT-PCR, Western blot (site ACUAAUCUUUACCACGGUGCUAU, ACUAAUCUUUACCAC); Western blot, Other, Flow, In situ hybridization, Luciferase reporter assay, Microarray, Northern blot, qRT-PCR (site ACUAAUCUUUACCACGGUGCUAU); PMID 24528955, 20164119
- Nfatc4 (nuclear factor of activated T-cells 4): Luciferase reporter assay; PMID 26992639
- Pmp22 (peripheral myelin protein 22): Luciferase reporter assay, qRT-PCR, Western blot (site UGAAAUGGUGCUAUAGAUUUACC, UGAAAAUAGAUUUACC); PMID 19170179
- Rela (RELA proto-oncogene, NF-kB subunit): ChIP-seq, Luciferase reporter assay, Microarray, qRT-PCR, Western blot; PMID 23846691
- Rest (RE1-silencing transcription factor): Immunocytochemistry, Western blot, Microarray, qRT-PCR, Luciferase assay (site UGGUAUUUUUUACUUUGGUGCUU, UGGUGAAGUUUACUUGACGCGAU); PMID 24841827
- Smad4 (SMAD family member 4): Luciferase reporter assay, Microarray, Northern blot, qRT-PCR, Western blot (site CAGUCUUUAUUCAGAAUGGUGUUU); PMID 22506032
- Tnfrsf1a (TNF receptor superfamily member 1A): Luciferase reporter assay, qRT-PCR, Western blot (site UGGCAGCCACUUCCUUGGUGCUA, UGGCAGCCACUUCCUUCCUCGUU); PMID 27239114
- Vegfa (vascular endothelial growth factor A): Luciferase reporter assay, qRT-PCR, Western blot (site UUAUCAUUUAUUUAUUGGUGCUA); PMID 23951316; Luciferase reporter assay; PMID 27060017
